Phosphoinositides signaling cascade in Alzheimer’s disease
Phosphoinositides signaling modulates microglial actin remodeling and phagocytosis in Alzheimer’s disease. Smita Eknath Desale, et al. Cell Commun Signal. 2021;19:28. PMC7905611, F2

Phosphoinositides signaling cascade in Alzheimer’s disease. In AD condition, amyloid-beta known to down regulate the production of PI 4,5-P2 via SHIP-2 related mechanism. The PI 3,4,5-P3 species is increasingly hydrolyzed to PI 3,4-P2, which in turn enhances the pathway of Tau phosphorylation via GSK-3β-associated mechanism that impose neuronal death and neurodegeneration. Aβ-induced elevated concentration of PI-PLC hydrolyzes PI 4,5-P2 into IP3 and DAG which initiated Ras dependent ERK activation that eventually increases neurodegeneration. Aβ largely inhibits PI3K activity, a key player of Akt-a cell survival pathway. The reduced level of PI 4, 5-P2 down regulate the actin polymerization and phagocytosis hence there is impairment in the clearance of Aβ and increases in formation of phospho-Tau
